Target: SYP
Organism: Homo sapiens
Identifier: P08247
Protein name: Synaptophysin

Regulation collected from pathway and interaction resources:
- ALK (ALK tyrosine kinase receptor) acts on SYP [Kinexus; PMID 12522270]
- DNM1 (Dynamin-1) activates SYP [SIGNOR; PMID 10823955]
- JAK1 (Tyrosine-protein kinase JAK1) acts on SYP [Kinexus; PMID 8995399]
- JAK2 (Tyrosine-protein kinase JAK2) acts on SYP [Kinexus; PMID 8995399]
- PRKCA (Protein kinase C alpha type) acts on SYP [Kinexus; PMID 11781100]
- PRKCB (Protein kinase C beta type) acts on SYP [Kinexus; PMID 11781100]
- PRKCH (Protein kinase C eta type) acts on SYP [Kinexus; PMID 11781100]
- PRKCH (PRKCH upstream open reading frame 2) acts on SYP [Kinexus; PMID 11781100]
- REST (RE1-silencing transcription factor) represses transcription of SYP [ENCODE-proximal, ExTRI, GEREDB, NTNU.Curated, TFactS; PMID 12492469, 16247481, 16262660, 17064356, 18692536]
- NR1I2 (Nuclear receptor subfamily 1 group I member 2) induces transcription of SYP [HTRI, HTRIdb, DoRothEA confidence D; PMID 19129222]
- PKNOX1 (Homeobox protein PKNOX1) induces transcription of SYP [SIGNOR, TRRUST, DoRothEA confidence D; PMID 20864515]
- SP1 (Transcription factor Sp1) induces transcription of SYP [ExTRI, TRRUST, DoRothEA confidence D; PMID 12492469]
- Binding partners, no direction known: AP1B1 [CA1, Cui2007, Wang; PMID 12498786]; AP1G1 [HPRD, Lit-BM-17; PMID 12498786]; SH3GLB1 [HuRI, IntAct; PMID 32296183, 32814053]; SIAH1 [HINT, HPRD, SPIKE; PMID 11786535, 25755825, 16713569]; SIAH2 [HPRD, SPIKE; PMID 11786535, 16713569]; VAMP1 [CA1, Cui2007, Wang; PMID 12485399]

Intercellular roles and location: cell surface, intracellular, transmembrane
SIGNOR pathways: Neurotransmitters release